Myofiber: Glucocorticoid-induced atrophy
Organism: Homo sapiens
SIGNOR pathway: SIGNOR-MyoATR

FOXO and Glucocorticoid receptor regulate the expression of two genes principally involved in the majority of atrophies. FOXO family members are involved in the activation of atrogenes such as Atrogin-1 and MuRF-1. Like FOXOs, Dexamethasone interacts and activates the glucocorticoid receptor that subsequentially leads to Atrogin-1 and MuRF-1 gene activation. Atrogin-1 and MuRF-1 induce atrophy by promoting protein degradation phenomena.

Causal relations, from stimulus to outcome:
- dexamethasone (chemical) up-regulates the activity of NR3C1 by chemical activation.
  Evidence (PMID 8282004; Chlorocebus aethiops, COS-1 cell): The sex steroid progesterone bound with an affinity (ki < 0.01 nM) even higher than that of aldosterone to the human mineralocorticoid receptor and effectively antagonized the effect of aldosterone via the human mineralocorticoid receptor in functional co-transfection assays. This indicates that progesterone has potent antimineralocorticoid properties, while its antiglucocorticoid effects were less pronounced. The partial agonistic activities of antihormones in this assay suggest a direct interaction of antihormone-receptor complexes with the response elements on the DNA. aldosterone shows a higher functional sensitivity for the human mineralocorticoid receptor than deoxycorticosterone (higher affinity) or cortisol (similar affinity). Moreover, the very high binding affinity of the human mineralocorticoid receptor for progesterone (k i < 0.0l nM) in combination with the very low agonistic activity indicates that progesterone may act as a potent human mineralocorticoid receptor antagonist that is even more effective than spironolactone (k~ = 5.7 nM), which displays no partial agonistic activity (fig. 4).
- dexamethasone (chemical) up-regulates NR3C1 by chemical activation.
  Evidence (PMID 27660409; Homo sapiens; diabetic macular edema): They differ according to their glucocorticoid-receptor binding affinities (dexamethasone > triamcinolone > fluocinolone) and their lipophilicity (triamcinolone > fluocinolone > dexamethasone), characteristics that may partially explain their relative potencies
  Evidence (PMID 20956975; Homo sapiens): Glucocorticoids, such as dexamethasone, have been used as in vitro inducers of adipogenesis. However, the roles of the glucocorticoid receptor (gr) in adipogenesis have not been well characterized yet. Here, we show that inhibition of gr activity using the gr antagonist ru486 prevents human mesenchymal stem cell and mouse embryonic fibroblast (mef) differentiation into adipocytes
- NR3C1 (Glucocorticoid receptor) up-regulates the quantity of FOXO3 by transcriptional regulation.
  Evidence (PMID 22848740; Mus musculus): We show that FOXO3 is an immediate early glucocorticoid receptor (GR) target, whose transcription is even further enhanced by conditions that mimic metabolic stress.
- NR3C1 increases the expression of TRIM63 by transcriptional regulation (indirect).
  Evidence (PMID 18612045; Mus musculus): Consistent with these findings, DEX-induced upregulation of MuRF1 is significantly attenuated in mice expressing a homodimerization-deficient GR despite no effect on the degree of muscle loss in these mice vs. their wild-type counterparts. Finally, chromatin immunoprecipitation analysis reveals that both GR and FOXO1 bind to the endogenous MuRF1 promoter in C(2)C(12) myotubes, and IGF-I inhibition of DEX-induced MuRF1 expression correlates with the loss of FOXO1 binding.
- FOXO3 (Forkhead box protein O3) up-regulates the quantity of FOXO3 by transcriptional regulation.
  Evidence (PMID 22848740): We show that FOXO3 binds and activates its own promoter via a positive autoregulatory feedback loop
- FOXO3 increases the expression of TRIM63 by transcriptional regulation (indirect).
  Evidence (PMID 21798082; Homo sapiens, muscle): Foxo factors are required for the transcriptional regulation of the ubiquitin ligases atrogin-1, also called muscle atrophy f-box (mafbx) and muscle ring finger 1 (murf1), leading to the ubiquitylation of myosin and other muscle proteins, and their degradation via the proteasome.
- FOXO3 increases the expression of FBXO32 by transcriptional regulation (indirect).
  Evidence (PMID 15109499; Homo sapiens): Moreover, constitutively active Foxo3 acts on the atrogin-1 promoter to cause atrogin-1 transcription and dramatic atrophy of myotubes and muscle fibers.
  Evidence (PMID 15109499; Mus musculus, C2C12 cell): Constitutively active Foxo3 acts on the atrogin-1 promoter to cause atrogin-1 transcription and dramatic atrophy of myotubes and muscle fibers
  Evidence (PMID 21798082; Homo sapiens, muscle): Foxo factors are required for the transcriptional regulation of the ubiquitin ligases atrogin-1, also called muscle atrophy f-box (mafbx) and muscle ring finger 1 (murf1), leading to the ubiquitylation of myosin and other muscle proteins, and their degradation via the proteasome.
- FOXO3 up-regulates Muscle_atrophy (phenotype) (indirect).
  Evidence (PMID 15109499; Mus musculus, skeletal muscle): Foxo transcription factors induce the atrophy-related ubiquitin ligase atrogin-1 and cause skeletal muscle atrophy.
- TRIM63 (E3 ubiquitin-protein ligase TRIM63) up-regulates the activity of Muscle_atrophy (phenotype) (indirect).
  Evidence (PMID 25549588; Mus musculus): Muscle-specific ubiq- uitin ligases, muscle-specific RING-finger 1 (MURF1; also known as TRIM63)12 and atrogin 1 (also known as MAFBX), are markedly induced in almost all types of atrophy.
- FBXO32 (F-box only protein 32) up-regulates Muscle_atrophy (phenotype) (indirect).
  Evidence (PMID 25096180; Mus musculus): Muscle RING finger 1 (MuRF1) and muscle atrophy F-box (MAFbx)/atrogin-1 were identified more than 10 years ago as two muscle-specific E3 ubiquitin ligases that are increased transcriptionally in skeletal muscle under atrophy-inducing conditions, making them excellent markers of muscle atrophy
  Evidence (PMID 20871233; Mus musculus, skeletal muscle): Atrogin-1, but not MuRF-1, was induced at both the gene and protein level as ApcMin/+ mice aged from 3 to 6 months of age, going from a pre-cachectic to a cachectic state. Atrogin-1 mRNA and protein levels were also elevated in ApcMin/+ mice when we over-expressed IL-6 in the circulation.
  Evidence (PMID 11717410; Mus musculus, skeletal muscle): Atrogin-1 is one of the few examples of an F-box protein or Ub-protein ligase (E3) expressed in a tissue-specific manner and appears to be a critical component in the enhanced proteolysis leading to muscle atrophy in diverse diseases
- FBXO32 up-regulates the activity of Muscle_atrophy (phenotype) (indirect).
  Evidence (PMID 25549588; Mus musculus): Muscle-specific ubiq- uitin ligases, muscle-specific RING-finger 1 (MURF1; also known as TRIM63)12 and atrogin 1 (also known as MAFBX)8, are markedly induced in almost all types of atrophy.

Genes: FBXO32, FOXO3, NR3C1, TRIM63